Relations of Homo sapiens UBE2DNL in Comparative Toxicogenomics Database, through Pathway Commons
This database curates links between chemicals and genes. Its gene-to-gene pairs are inferred by rule, often only because both genes are linked to the same chemical, so the cited papers may not show a direct effect.

UBE2DNL has its expression controlled by INS [PMID 28628672].
UBE2DNL is affected by 3-isobutyl-1-methyl-7H-xanthine [PMID 28628672]; benzo[a]pyrene [PMID 27901495]; bisphenol F [PMID 28628672]; dexamethasone [PMID 28628672]; disodium selenite [PMID 18175754]; indometacin [PMID 28628672].